OptFlux repository model Arabidopsis_core_model: glycolysis
Organism: Arabidopsis thaliana
8 reactions and 28 genes.

1. GAP dehydrogenase, EC 1.2.1.9
   Glyceraldehyde 3-phosphate + H2O, water + NADP+ → H+, proton + 3-Phosphoglycerate + NADPH  (cytosol)
   Genes: ALDH11A3 [AT2G24270]

2. Pyr kinase, EC 2.7.1.40
   ADP + H+, proton + Phosphoenolpyruvate → ATP + Pyruvate  (cytosol)
   Genes: 4*(AT3G04050 or AT5G08570 or AT3G25960 or AT2G36580 or AT3G55650 or AT3G55810 or AT5G63680 or AT3G52990)

3. 6-Phosphofructokinase, EC 2.7.1.11
   ATP + Fructose 6-phosphate → ADP + H+, proton + Fructose 1,6-bisphosphate  (cytosol)
   Genes: PFK1 [AT4G29220] or PFK2 [AT5G47810] or PFK3 [AT4G26270] or PFK6 [AT4G32840] or PFK7 [AT5G56630]

4. 6-Phosphofructokinase, EC 2.7.1.11
   ATP + Fructose 6-phosphate → H+, proton + ADP + Fructose 1,6-bisphosphate  (chloroplast)
   Genes: PFK4 [AT5G61580] or PFK5 [AT2G22480]

5. GAP dehydrogenase, EC 1.2.1.12
   Orthophosphate + Glyceraldehyde 3-phosphate + NAD+ ⇌ H+, proton + 3-Phospho-D-glyceroyl phosphate + NADH  (chloroplast)
   Genes: 4*(GAPCP-1 [AT1G79530] or GAPCP-2 [AT1G16300])

6. Pyr kinase, EC 2.7.1.40
   H+, proton + ADP + Phosphoenolpyruvate → ATP + Pyruvate  (chloroplast)
   Genes: 4*(PKP-ALPHA [AT3G22960]) and 4*(PKP-BETA1 [AT5G52920] or PKp3 [AT1G32440])

7. PGA mutase, EC 5.4.2.1
   3-Phosphoglycerate ⇌ 2-Phosphoglycerate  (chloroplast)
   Genes: AT1G22170 or PGM [AT1G78050] or iPGAM1 [AT1G09780]

8. Enolase, EC 4.2.1.11
   2-Phosphoglycerate ⇌ H2O, water + Phosphoenolpyruvate  (chloroplast)
   Genes: 2*(ENO1 [AT1G74030] or LOS2 [AT2G36530])